GPAA1, glycosylphosphatidylinositol anchor attachment protein 1 homolog (yeast) (Macaca mulatta)

Lipid-related gene in the LIPID MAPS Proteome Database (LMP014170). Gene ID 699887. UniProt H9G197.

Alternate names: glycosylphosphatidylinositol anchor attachment 1 protein;
Map Location: chromosome:8
KEGG pathways: Glycosylphosphatidylinositol(GPI)-anchor biosynthesis; Metabolic pathways
GO component: GPI-anchor transamidase complex (IEA)
Domains: Gaa1-like, GPI transamidase component; Glycosylphosphatidylinositol:protein transamidase complex, GAA1 component